# N6-(delta2-Isopentenyl)-adenosine 5'-monophosphate
KEGG compound C04713
Also called: N6-(Dimethylallyl)adenosine 5'-phosphate; Isopentenyl-AMP; N6-Prenyladenosine 5'-phosphate

## Properties
* Formula: C15H22N5O7P
* Exact mass: 415.1257
* Mol weight: 415.34

## Reactions
* Dimethylallyl diphosphate + AMP <=> Diphosphate + N6-(delta2-Isopentenyl)-adenosine 5'-monophosphate (R04038, EC 2.5.1.27)
* N6-(delta2-Isopentenyl)-adenosine 5'-monophosphate + [Reduced NADPH---hemoprotein reductase] + Oxygen <=> trans-Zeatin riboside monophosphate + [Oxidized NADPH---hemoprotein reductase] + H2O (R08055)
* Isopentenyladenosine-5'-diphosphate + H2O <=> N6-(delta2-Isopentenyl)-adenosine 5'-monophosphate + Orthophosphate (R08062)
* N6-(delta2-Isopentenyl)-adenosine 5'-monophosphate + H2O <=> Isopentenyl adenosine + Orthophosphate (R08069)

## Pathways
* Zeatin biosynthesis (map00908)
* Biosynthesis of secondary metabolites (map01110)

## Cross-references
* PubChem: 7285
* ChEBI: 15819
* KNApSAcK: C00007239
* PDB-CCD: ZJS[PDBj]
* J-GLOBAL: J394.925G
